Pathway figure: Biosynthetic Pathway of QAs.Biosynthetic pathway of QAs from l-Lys via cadaverine
Paper: Lysine Decarboxylase Catalyzes the First Step of Quinolizidine Alkaloid Biosynthesis and Coevolved with Alkaloid Production in Leguminosae. Somnuk Bunsupa, et al. Plant Cell. 2012 Mar;24(3):1202-1216. PMC3336119, F1
Text mining of the figure suggests these Homo sapiens genes: LUM

Caption: Biosynthetic Pathway of QAs.Biosynthetic pathway of QAs from l-Lys via cadaverine. LDC is responsible for the first step of biosynthesis.
